Regulon: T-box(Ala) regulon
Species: Clostridium kluyveri DSM 555
Database: RegPrecise 3
Biological process: Amino acid metabolism
Effector: Ala-tRNA
Regulator family: RF00230
Regulog: T-box(Ala) - Clostridiaceae
Regulator type: RNA regulatory element
Size: 1 genes in 1 operons
Method: comparative genomics reconstruction; positions are relative to the first gene's start codon

Regulated operons:
- alaS. Element: ATGTGGCAGTGAATA... at -250 (score 86.4). Genes: alaS (CKL_1324): Alanyl-tRNA synthetase (EC 6.1.1.7).
